# TSSK4 (testis specific serine kinase 4)

Organism: Homo sapiens
Source: PhosphoSitePlus kinase-substrate dataset
Notation: residue and position, then seven residues on each side, with modifiable residues in lower case

Substrates (1):
- CREB1 (cAMP responsive element binding protein 1): S119 EILsRRPsyRkILND in pKID (in vitro)
